Organisms with evidence: Cupriavidus necator, Escherichia coli K-12 substr. MG1655, Haloarcula marismortui, Halobacteria, Halococcus saccharolyticus, Haloferax volcanii, Halorubrum saccharovorum, Homo sapiens, Mammalia, Saccharomyces cerevisiae
Source: MetaCyc

Reaction steps:
1. coenzyme A + acetate + ATP <=> acetyl-CoA + diphosphate + AMP (EC 6.2.1.1)
   enzyme: acetyl-coA synthetase [Homo sapiens], encoded by ACAS2 (Q9NR19); inhibited by propanoate (competitive), acetoacetate (competitive); located in cytosol
   enzyme: acetyl CoA synthetase [Saccharomyces cerevisiae], encoded by ACS1 (YAL054C), ACS2 (YLR153C)
   enzyme: acetate:CoA ligase (AMP-forming) [Cupriavidus necator], encoded by acsA (H16_A2525); activated by 3-hydroxypropanoate (allosteric)
   enzyme: acetyl-CoA synthetase (AMP-forming) [Escherichia coli], encoded by acs (b4069); cofactors: Mg2+; located in cytosol

Genes (5): ACAS2, ACS1, ACS2, acsA, acs

This is the pathway acetate conversion to acetyl-CoA

Identifier: PWY0-1313
Synonyms: acetic acid conversion to acetyl-CoA
Pathway class: Carboxylic Acid Degradation
Part of: superpathway of acetate utilization and formation
Expected taxonomic range: Opisthokonta; Archaea; Bacteria
References: PMID 11409546, 13522696, 8012582

Summary:
This pathway is widely spread, and is found in archaea, bacteria and eukarya.

When halophilic archaebacteria grow on glucose they form acetate which is excreted into the medium. This conversion is catalyzed by the enzyme acetate-CoA ligase (ADP-forming) (see acetate formation from acetyl-CoA II). In stationary phase the cells consume the excreted acetate, in a pathway that involves its conversion back to acetyl-CoA. This reverse reaction is not catalyzed by acetate-CoA ligase (ADP-forming), but by acetyl-CoA synthetase (AMP-forming) [PMID 11409546].

In yeasts, respiratory dissimilation of pyruvate is initiated by its conversion into acetyl-CoA, which occurs either a direct reaction catalyzed by the mitochondrial pyruvate dehydrogenase complex, or via an indirect route, involving pyruvate decarboxylase, acetaldehyde dehydrogenase and acetyl-coenzyme A synthetase [PMID 13522696, 8012582].

Acetate plays multiple roles in the metabolism of Escherichia coli K-12. In the absence of other substrates acetate can serve as a total source of carbon and energy. The acs pathway (named after the acs gene, which encodes acetyl-CoA synthetase (AMP-forming) in this organism) is an inducible pathway that plays a major role in the aerobic utilization of acetate. Mutant strains blocked in the acs pathway grow poorly on acetate. Mutants blocked in both pathways are unable to grow on acetate. Because it is a high-affinity system, the acs pathway is the major scavenger of acetate when extracellular concentrations of it are low. It also enables Escherichia coli to utilize propanoate. Reviewed in Clark, D.P. and John E. Cronan. EcoSal module 3.4.4 [ECOSAL].
